Organism: Homo sapiens
Source: DIANA-TarBase

Experimentally supported targets (9):
- TAX1BP1 (Tax1 binding protein 1)
- DRAM1 (DNA damage regulated autophagy modulator 1)
- RHOG (ras homolog family member G)
- MED19 (mediator complex subunit 19)
- ZNF160 (zinc finger protein 160)
- ARHGEF2 (Rho/Rac guanine nucleotide exchange factor 2)
- RGL1 (ral guanine nucleotide dissociation stimulator like 1)
- PUM2 (pumilio RNA binding family member 2)
- PIAS1 (protein inhibitor of activated STAT 1)

microRNA: hsa-miR-1255b-5p
